Compound: Cefozopran
KEGG compound C11203
Also called: SCE 2787

Properties
  Formula: C19H17N9O5S2
  Exact mass: 515.0794
  Mol weight: 515.53

Comment
  Same as: D01052

Cross-references
  CAS: 113359-04-9
  PubChem: 13384
  NIKKAJI: J404.780J
